Caption: Key steps of anthocyanin and proanthocyanidin biosynthetic pathways and expression analysis by qRT-PCR of genes involved in their biosynthesis in leaves collected from ‘Ca. P. solani’-positive plants, expressed as fold change (FC) relative to ‘Ca. P. solani’-negative plants. Samples were collected in May, July, August, and September. The reported compounds detected by HPLC ESI/MS-TOF and the key biosynthetic genes and relative enzymes are in red. LDOX, leucoanthocyanidin dioxygenase; UF3GT, UDP-glucose flavonoid 3-O-glucosyltransferase; LAR, leucoanthocyanidin reductase. Red lines highlight the 2-fold change to graphically identify genes upregulated in positive plants compared to negative ones. ANOVA results were reported based on their statistical significance. * p < 0.05, ** p < 0.01, *** p < 0.001
Paper: Signaling Cross-Talk between Salicylic and Gentisic Acid in the ‘Candidatus Phytoplasma Solani’ Interaction with Sangiovese Vines. Eliana Nutricati, et al. Plants (Basel). 2023 Jul;12(14). PMC10383235, F8
Pathway figure: Key steps of anthocyanin and proanthocyanidin biosynthetic pathways and expression analysis by qRT-PCR of genes involved in their biosynthesis in leaves collected from ‘Ca
